CUL4B: pathway-derived functional interactions
Reactome functional interaction network. Organism: Homo sapiens.

- CUL4B acts on [catalysis, same complex, shared input] RPS27A, UBA52, UBB, UBC.
- CUL4B is acted on by [activation] ACTB, ACTL6A, ACTR5, ACTR8, ELL, INO80, INO80B, INO80C, INO80D, INO80E, MCRS1, NFRKB, RUVBL1, TFPT, YY1.
- CUL4B is acted on by [catalysis, same complex] COPS2, COPS3, COPS4, COPS5, COPS6, COPS7A, COPS7B, COPS8, GPS1.
- CUL4B is acted on by [catalysis] LIG1, LIG3, RNF111, XRCC1.
- CUL4B is functionally linked, without direction, to [same complex, shared input] AQR, CAND1, CCDC22, CCNH, CDK7, CETN2, CHD1L, COMMD1, ERCC1, ERCC2, ERCC3, ERCC4, ERCC5, ERCC6, GTF2H1, GTF2H2, GTF2H3, GTF2H4, GTF2H5, ISY1, MNAT1, NEDD8, PARP1, PCNA, POLD1, POLD2, POLD3, POLD4, POLK, POLR2A, POLR2B, POLR2C, POLR2D, POLR2E, POLR2F, POLR2G, POLR2H, POLR2I, POLR2J, POLR2K, POLR2L, PPIE, PRPF19, RAD23B, RFC1, RFC2, RFC3, RFC4, RFC5, RPA1, RPA2, RPA3, TCEA1, UBE2M, USP7, UVSSA, XAB2, XPA, XPC, ZNF830.
- CUL4B is functionally linked, without direction, to [same complex] COP1, DCAF10, DCAF11, DCAF13, DCAF16, DCAF17, DCAF4, DCAF5, DCAF6, DCAF7, DCAF8, DDA1, DDB1, DDB2, DTL, ERCC8, RBBP5, RBBP7, RBX1, SUMO1, SUMO2, SUMO3, WDR5, WDTC1.
- CUL4B is functionally linked, without direction, to [shared input] UBE2N, UBE2V2.